Pathway figure: KIT-mediated signaling events
Paper: Signal transduction and chemotaxis in mast cells. Petr Draber, et al. Eur J Pharmacol. ;778:11-23. PMC4630209, F2
Automatic matches of the figure's words to Homo sapiens gene names (unchecked): KIT, LYN, FYN, BTK, GAB2, GRB2
Automatic matches of the figure's words to Mus musculus gene names (unchecked): Kit, Lyn, Fyn, Btk, Gab2, Grb2, ras

Caption: KIT-mediated signaling events. Dimerization of the plasma membrane (PM)-anchored KIT by SCF leads to the receptor auto-transphosphorylation. This is followed by recruitment of SFKs LYN and FYN, SHP2, PI3K, GRB2, SHC and other SH2 domain-containing proteins to phosphorylated KIT. Activated PI3K generates PI(3,4,5)P3 through which PH domain-containing proteins such as BTK are recruited to the PM and further propagate the signal. An increased activity of PLCγ leads to production of DAG and IP3, responsible for enhanced levels of free cytoplasmic Ca2+. This is followed by actin rearrangements and chemotactic response. KIT also phosphorylates NTAL that can bind other adaptor proteins, including GRB2. Activated GRB2 orchestrates activation of RAS-RAF pathway by recruiting GEFs, SOS and VAV, which subsequently leads to activation of MAP kinases ERK, JNK and p38. Some other signaling proteins (JAK, STATs, AKT, PKC, and RAC), which are involved in gene transcription, survival, actin rearrangement, and/or chemotaxis, are also indicated.
